3-methyl-2-oxobutanoate hydroxymethyltransferase
Rhea reaction RHEA:11824 (part 3 of 3)

Enzyme classification: EC 2.1.2.11, 3-methyl-2-oxobutanoate hydroxymethyltransferase
Equation: (6R)-5,10-methylene-5,6,7,8-tetrahydrofolate + 3-methyl-2-oxobutanoate + H2O = 2-dehydropantoate + (6S)-5,6,7,8-tetrahydrofolate
Participants:
- (6R)-5,10-methylene-5,6,7,8-tetrahydrofolate [(6R)-5,10-methylenetetrahydrofolate(2−)]: CHEBI:15636; formula C20H21N7O6, charge -2; SMILES Nc1nc2c(c(=O)[nH]1)N1CN(c3ccc(C(=O)N[C@@H](CCC(=O)[O-])C(=O)[O-])cc3)C[C@H]1CN2
- 3-methyl-2-oxobutanoate: CHEBI:11851; formula C5H7O3, charge -1; SMILES CC(C)C(=O)C(=O)[O-]
- H2O [water]: CHEBI:15377; formula H2O, charge 0; SMILES O
- 2-dehydropantoate: CHEBI:11561; formula C6H9O4, charge -1; SMILES CC(C)(CO)C(=O)C(=O)[O-]
- (6S)-5,6,7,8-tetrahydrofolate [(6S)-5,6,7,8-tetrahydrofolate(2−)]: CHEBI:57453; formula C19H21N7O6, charge -2; SMILES Nc1nc2c(c(=O)[nH]1)N[C@@H](CNc1ccc(C(=O)N[C@@H](CCC(=O)[O-])C(=O)[O-])cc1)CN2
Reaction SMILES (left to right): [H][C@]12CNC3=C(C(=O)NC(N)=N3)N1CN(C1=CC=C(C(=O)N[C@@H](CCC(=O)[O-])C(=O)[O-])C=C1)C2.CC(C)C(=O)C(=O)[O-].[H]O[H]>>CC(C)(CO)C(=O)C(=O)[O-].NC1=NC2=C(N[C@@H](CNC3=CC=C(C(=O)N[C@@H](CCC(=O)[O-])C(=O)[O-])C=C3)CN2)C(=O)N1
Status: approved, chemically balanced.
Gene Ontology function: GO:0003864 3-methyl-2-oxobutanoate hydroxymethyltransferase activity
Cross-references: EcoCyc 3-CH3-2-OXOBUTANOATE-OH-CH3-XFER-RXN; MetaCyc 3-CH3-2-OXOBUTANOATE-OH-CH3-XFER-RXN; KEGG R01226

- Pseudomonas aeruginosa (strain UCBPP-PA14): panB2, 3-methyl-2-oxobutanoate hydroxymethyltransferase 2 (Q02FU3; by sequence model); panB1, 3-methyl-2-oxobutanoate hydroxymethyltransferase 1 (Q02K83; by sequence model)
- Pseudomonas entomophila (strain DSM 28517 / CCUG 61470 / CECT 7985 / L48): panB2, 3-methyl-2-oxobutanoate hydroxymethyltransferase 2 (Q1I4P2; by sequence model); panB1, 3-methyl-2-oxobutanoate hydroxymethyltransferase 1 (Q1I9K4; by sequence model)
- Pseudomonas fluorescens (strain ATCC BAA-477 / NRRL B-23932 / Pf-5): panB2, 3-methyl-2-oxobutanoate hydroxymethyltransferase 2 (Q4K5Y4; by sequence model); panB1, 3-methyl-2-oxobutanoate hydroxymethyltransferase 1 (Q4K629; by sequence model)
- Pseudomonas fluorescens (strain Pf0-1): panB, 3-methyl-2-oxobutanoate hydroxymethyltransferase (Q3K6Q6; by sequence model)
- Pseudomonas fluorescens (strain SBW25): panB, 3-methyl-2-oxobutanoate hydroxymethyltransferase (Q9ZEP8; by sequence model)
- Pseudomonas putida (strain ATCC 47054 / DSM 6125 / CFBP 8728 / NCIMB 11950 / KT2440): panB, 3-methyl-2-oxobutanoate hydroxymethyltransferase (Q88DW9; by sequence model)
- Pseudomonas putida (strain ATCC 700007 / DSM 6899 / JCM 31910 / BCRC 17059 / LMG 24140 / F1): panB, 3-methyl-2-oxobutanoate hydroxymethyltransferase (A5W974; by sequence model)
- Pseudomonas putida (strain W619): panB, 3-methyl-2-oxobutanoate hydroxymethyltransferase (B1J2C2; by sequence model)
- Pseudomonas savastanoi pv. phaseolicola (strain 1448A / Race 6) (Pseudomonas syringae pv. phaseolicola (strain 1448A / Race 6)): panB, 3-methyl-2-oxobutanoate hydroxymethyltransferase (Q48N86; by sequence model)
- Pseudomonas syringae pv. syringae (strain B728a): panB, 3-methyl-2-oxobutanoate hydroxymethyltransferase (Q4ZY86; by sequence model)
- Pseudomonas syringae pv. tomato (strain ATCC BAA-871 / DC3000): panB, 3-methyl-2-oxobutanoate hydroxymethyltransferase (Q888Q5; by sequence model)
- Pseudothermotoga lettingae (strain ATCC BAA-301 / DSM 14385 / NBRC 107922 / TMO) (Thermotoga lettingae): panB, 3-methyl-2-oxobutanoate hydroxymethyltransferase (A8F498; by sequence model)
- Psychrobacter arcticus (strain DSM 17307 / VKM B-2377 / 273-4): panB, 3-methyl-2-oxobutanoate hydroxymethyltransferase (Q4FVG8; by sequence model)
- Psychrobacter cryohalolentis (strain ATCC BAA-1226 / DSM 17306 / VKM B-2378 / K5): panB, 3-methyl-2-oxobutanoate hydroxymethyltransferase (Q1QEJ4; by sequence model)
- Psychrobacter sp. (strain PRwf-1): panB, 3-methyl-2-oxobutanoate hydroxymethyltransferase (A5WHD0; by sequence model)
- Psychromonas ingrahamii (strain DSM 17664 / CCUG 51855 / 37): panB, 3-methyl-2-oxobutanoate hydroxymethyltransferase (A1SSG9; by sequence model)
- Pyrobaculum aerophilum (strain ATCC 51768 / DSM 7523 / JCM 9630 / CIP 104966 / NBRC 100827 / IM2): panB, 3-methyl-2-oxobutanoate hydroxymethyltransferase (Q8ZT69; by sequence model)
- Pyrobaculum arsenaticum (strain DSM 13514 / JCM 11321 / PZ6): panB, 3-methyl-2-oxobutanoate hydroxymethyltransferase (A4WMD4; by sequence model)
- Pyrobaculum calidifontis (strain DSM 21063 / JCM 11548 / VA1): panB, 3-methyl-2-oxobutanoate hydroxymethyltransferase (A3MWA6; by sequence model)
- Pyrobaculum islandicum (strain DSM 4184 / JCM 9189 / GEO3): panB, 3-methyl-2-oxobutanoate hydroxymethyltransferase (A1RU92; by sequence model)
- Pyrobaculum neutrophilum (strain DSM 2338 / JCM 9278 / NBRC 100436 / V24Sta) (Thermoproteus neutrophilus): panB, 3-methyl-2-oxobutanoate hydroxymethyltransferase (B1YBD4; by sequence model)
- Pyrococcus abyssi (strain GE5 / Orsay): panB, 3-methyl-2-oxobutanoate hydroxymethyltransferase (Q9V0E1; by sequence model)
- Pyrococcus furiosus (strain ATCC 43587 / DSM 3638 / JCM 8422 / Vc1): panB, 3-methyl-2-oxobutanoate hydroxymethyltransferase (Q8U1R2; by sequence model)
- Pyrococcus horikoshii (strain ATCC 700860 / DSM 12428 / JCM 9974 / NBRC 100139 / OT-3): panB, 3-methyl-2-oxobutanoate hydroxymethyltransferase (O58665; by sequence model)
- Ralstonia nicotianae (strain ATCC BAA-1114 / GMI1000) (Ralstonia solanacearum): panB, 3-methyl-2-oxobutanoate hydroxymethyltransferase (Q8XW45; by sequence model)
- Ralstonia pickettii (strain 12J): panB, 3-methyl-2-oxobutanoate hydroxymethyltransferase (B2UBN8; by sequence model)
- Rhizobium etli (strain ATCC 51251 / DSM 11541 / JCM 21823 / NBRC 15573 / CFN 42): panB, 3-methyl-2-oxobutanoate hydroxymethyltransferase (Q2JZU0; by sequence model)
- Rhizobium johnstonii (strain DSM 114642 / LMG 32736 / 3841) (Rhizobium leguminosarum bv. viciae): panB, 3-methyl-2-oxobutanoate hydroxymethyltransferase (Q1M4A0; by sequence model)
- Rhizobium meliloti (strain 1021) (Ensifer meliloti) (Sinorhizobium meliloti): panB, 3-methyl-2-oxobutanoate hydroxymethyltransferase (Q92NN1; by sequence model)
- Rhizobium rhizogenes (strain K84 / ATCC BAA-868) (Agrobacterium radiobacter): panB, 3-methyl-2-oxobutanoate hydroxymethyltransferase (B9JH27; by sequence model)
- Rhodococcus jostii (strain RHA1): panB, 3-methyl-2-oxobutanoate hydroxymethyltransferase (Q0SHJ0; by sequence model)
- Rhodopirellula baltica (strain DSM 10527 / NCIMB 13988 / SH1): panB, 3-methyl-2-oxobutanoate hydroxymethyltransferase (Q7UM39; by sequence model)
- Rhodopseudomonas palustris (strain ATCC BAA-98 / CGA009): panB, 3-methyl-2-oxobutanoate hydroxymethyltransferase (Q6N583; by sequence model)
- Rhodopseudomonas palustris (strain BisA53): panB, 3-methyl-2-oxobutanoate hydroxymethyltransferase (Q07LA4; by sequence model)
- Rhodopseudomonas palustris (strain BisB18): panB, 3-methyl-2-oxobutanoate hydroxymethyltransferase (Q215V6; by sequence model)
- Rhodopseudomonas palustris (strain BisB5): panB, 3-methyl-2-oxobutanoate hydroxymethyltransferase (Q135K5; by sequence model)
- Rhodopseudomonas palustris (strain HaA2): panB, 3-methyl-2-oxobutanoate hydroxymethyltransferase (Q2IXB0; by sequence model)
- Rhodopseudomonas palustris (strain TIE-1): panB, 3-methyl-2-oxobutanoate hydroxymethyltransferase (B3Q9V6; by sequence model)
- Rhodospirillum centenum (strain ATCC 51521 / SW): panB, 3-methyl-2-oxobutanoate hydroxymethyltransferase (B6IX34; by sequence model)
- Rhodospirillum rubrum (strain ATCC 11170 / ATH 1.1.1 / DSM 467 / LMG 4362 / NCIMB 8255 / S1): panB, 3-methyl-2-oxobutanoate hydroxymethyltransferase (Q2RP30; by sequence model)
- Rippkaea orientalis (strain PCC 8801 / RF-1) (Cyanothece sp. (strain PCC 8801)): panB, 3-methyl-2-oxobutanoate hydroxymethyltransferase (B7JVF9; by sequence model)
- Roseiflexus castenholzii (strain DSM 13941 / HLO8): panB, 3-methyl-2-oxobutanoate hydroxymethyltransferase (A7NG79; by sequence model)
- Roseiflexus sp. (strain RS-1): panB, 3-methyl-2-oxobutanoate hydroxymethyltransferase (A5URA8; by sequence model)
- Roseobacter denitrificans (strain ATCC 33942 / OCh 114) (Erythrobacter sp. (strain OCh 114)) (Roseobacter denitrificans): panB, 3-methyl-2-oxobutanoate hydroxymethyltransferase (Q16DW5; by sequence model)
- Ruegeria pomeroyi (strain ATCC 700808 / DSM 15171 / DSS-3) (Silicibacter pomeroyi): panB, 3-methyl-2-oxobutanoate hydroxymethyltransferase (Q5LWP5; by sequence model)
- Ruegeria sp. (strain TM1040) (Silicibacter sp.): panB, 3-methyl-2-oxobutanoate hydroxymethyltransferase (Q1GLQ6; by sequence model)
- Ruthia magnifica subsp. Calyptogena magnifica: panB, 3-methyl-2-oxobutanoate hydroxymethyltransferase (A1AW70; by sequence model)
- Saccharolobus islandicus (strain L.S.2.15 / Lassen #1) (Sulfolobus islandicus): panB, 3-methyl-2-oxobutanoate hydroxymethyltransferase (C3MK79; by sequence model)
- Saccharolobus islandicus (strain M.14.25 / Kamchatka #1) (Sulfolobus islandicus): panB, 3-methyl-2-oxobutanoate hydroxymethyltransferase (C3MU48; by sequence model)
- Saccharolobus islandicus (strain M.16.27) (Sulfolobus islandicus): panB, 3-methyl-2-oxobutanoate hydroxymethyltransferase (C3N136; by sequence model)
- Saccharolobus islandicus (strain M.16.4 / Kamchatka #3) (Sulfolobus islandicus): panB, 3-methyl-2-oxobutanoate hydroxymethyltransferase (C4KKA3; by sequence model)
- Saccharolobus islandicus (strain Y.G.57.14 / Yellowstone #1) (Sulfolobus islandicus): panB, 3-methyl-2-oxobutanoate hydroxymethyltransferase (C3N926; by sequence model)
- Saccharolobus islandicus (strain Y.N.15.51 / Yellowstone #2) (Sulfolobus islandicus): panB, 3-methyl-2-oxobutanoate hydroxymethyltransferase (C3NMB9; by sequence model)
- Saccharolobus solfataricus (strain ATCC 35092 / DSM 1617 / JCM 11322 / P2) (Sulfolobus solfataricus): panB, 3-methyl-2-oxobutanoate hydroxymethyltransferase (Q97W44; by sequence model)
- Saccharomyces cerevisiae (strain ATCC 204508 / S288c) (Baker's yeast): ECM31, 3-methyl-2-oxobutanoate hydroxymethyltransferase (P38122; curator inference; PMID:11154694)
- Saccharophagus degradans (strain 2-40 / ATCC 43961 / DSM 17024): panB, 3-methyl-2-oxobutanoate hydroxymethyltransferase (Q21F95; by sequence model)
- Saccharopolyspora erythraea (strain ATCC 11635 / DSM 40517 / JCM 4748 / NBRC 13426 / NCIMB 8594 / NRRL 2338): panB, 3-methyl-2-oxobutanoate hydroxymethyltransferase (A4FA49; by sequence model)
- Salinibacter ruber (strain DSM 13855 / M31): panB, 3-methyl-2-oxobutanoate hydroxymethyltransferase (Q2S1H6; by sequence model)
- Salmonella agona (strain SL483): panB, 3-methyl-2-oxobutanoate hydroxymethyltransferase (B5F833; by sequence model)
- Salmonella arizonae (strain ATCC BAA-731 / CDC346-86 / RSK2980): panB, 3-methyl-2-oxobutanoate hydroxymethyltransferase (A9MPM1; by sequence model)
- Salmonella choleraesuis (strain SC-B67): panB, 3-methyl-2-oxobutanoate hydroxymethyltransferase (Q57T73; by sequence model)
- Salmonella dublin (strain CT_02021853): panB, 3-methyl-2-oxobutanoate hydroxymethyltransferase (B5FIX8; by sequence model)
- Salmonella enteritidis PT4 (strain P125109): panB, 3-methyl-2-oxobutanoate hydroxymethyltransferase (B5R3E6; by sequence model)
- Salmonella gallinarum (strain 287/91 / NCTC 13346): panB, 3-methyl-2-oxobutanoate hydroxymethyltransferase (B5RHC1; by sequence model)
- Salmonella heidelberg (strain SL476): panB, 3-methyl-2-oxobutanoate hydroxymethyltransferase (B4TK05; by sequence model)
- Salmonella newport (strain SL254): panB, 3-methyl-2-oxobutanoate hydroxymethyltransferase (B4SUA8; by sequence model)
- Salmonella paratyphi A (strain AKU_12601): panB, 3-methyl-2-oxobutanoate hydroxymethyltransferase (B5BL65; by sequence model)
- Salmonella paratyphi A (strain ATCC 9150 / SARB42): panB, 3-methyl-2-oxobutanoate hydroxymethyltransferase (Q5PIN3; by sequence model)
- Salmonella paratyphi C (strain RKS4594): panB, 3-methyl-2-oxobutanoate hydroxymethyltransferase (C0Q5P4; by sequence model)
- Salmonella typhi: panB, 3-methyl-2-oxobutanoate hydroxymethyltransferase (Q8Z9D2; by sequence model)
- Salmonella typhimurium (strain LT2 / SGSC1412 / ATCC 700720): panB, 3-methyl-2-oxobutanoate hydroxymethyltransferase (Q8ZRR0; by sequence model)
- Schizosaccharomyces pombe (strain 972 / ATCC 24843) (Fission yeast): SPAC5H10.09c, Probable 3-methyl-2-oxobutanoate hydroxymethyltransferase (Q09672)
- Shewanella amazonensis (strain ATCC BAA-1098 / SB2B): panB, 3-methyl-2-oxobutanoate hydroxymethyltransferase (A1S3M7; by sequence model)
- Shewanella denitrificans (strain OS217 / ATCC BAA-1090 / DSM 15013): panB, 3-methyl-2-oxobutanoate hydroxymethyltransferase (Q12JC6; by sequence model)
- Shewanella frigidimarina (strain NCIMB 400): panB, 3-methyl-2-oxobutanoate hydroxymethyltransferase (Q07XZ8; by sequence model)
- Shewanella halifaxensis (strain HAW-EB4): panB, 3-methyl-2-oxobutanoate hydroxymethyltransferase (B0TTI2; by sequence model)
- Shewanella loihica (strain ATCC BAA-1088 / PV-4): panB, 3-methyl-2-oxobutanoate hydroxymethyltransferase (A3QHQ1; by sequence model)
- Shewanella oneidensis (strain ATCC 700550 / JCM 31522 / CIP 106686 / LMG 19005 / NCIMB 14063 / MR-1): panB, 3-methyl-2-oxobutanoate hydroxymethyltransferase (Q8EIG9; by sequence model)
- Shewanella pealeana (strain ATCC 700345 / ANG-SQ1): panB, 3-methyl-2-oxobutanoate hydroxymethyltransferase (A8H0D4; by sequence model)
- Shewanella piezotolerans (strain WP3 / JCM 13877): panB, 3-methyl-2-oxobutanoate hydroxymethyltransferase (B8CTC6; by sequence model)
- Shewanella putrefaciens (strain CN-32 / ATCC BAA-453): panB, 3-methyl-2-oxobutanoate hydroxymethyltransferase (A4YA61; by sequence model)
- Shewanella sediminis (strain HAW-EB3): panB, 3-methyl-2-oxobutanoate hydroxymethyltransferase (A8G084; by sequence model)
- Shewanella sp. (strain ANA-3): panB, 3-methyl-2-oxobutanoate hydroxymethyltransferase (A0L0R2; by sequence model)
- Shewanella sp. (strain MR-4): panB, 3-methyl-2-oxobutanoate hydroxymethyltransferase (Q0HMB1; by sequence model)
- Shewanella sp. (strain MR-7): panB, 3-methyl-2-oxobutanoate hydroxymethyltransferase (Q0HRH6; by sequence model)
- Shewanella sp. (strain W3-18-1): panB, 3-methyl-2-oxobutanoate hydroxymethyltransferase (A1RG67; by sequence model)
- Shewanella woodyi (strain ATCC 51908 / MS32): panB, 3-methyl-2-oxobutanoate hydroxymethyltransferase (B1KEP6; by sequence model)
- Shigella boydii serotype 18 (strain CDC 3083-94 / BS512): panB, 3-methyl-2-oxobutanoate hydroxymethyltransferase (B2U2Y1; by sequence model)
- Shigella boydii serotype 4 (strain Sb227): panB, 3-methyl-2-oxobutanoate hydroxymethyltransferase (Q326A3; by sequence model)
- Shigella dysenteriae serotype 1 (strain Sd197): panB, 3-methyl-2-oxobutanoate hydroxymethyltransferase (Q32JW9; by sequence model)
- Shigella flexneri: panB, 3-methyl-2-oxobutanoate hydroxymethyltransferase (Q83ME5; by sequence model)
- Shigella flexneri serotype 5b (strain 8401): panB, 3-methyl-2-oxobutanoate hydroxymethyltransferase (Q0T867; by sequence model)
- Shigella sonnei (strain Ss046): panB, 3-methyl-2-oxobutanoate hydroxymethyltransferase (Q3Z5M6; by sequence model)
- Shouchella clausii (strain KSM-K16) (Alkalihalobacillus clausii): panB, 3-methyl-2-oxobutanoate hydroxymethyltransferase (Q5WGA3; by sequence model)
- Sinorhizobium fredii (strain NBRC 101917 / NGR234): panB, 3-methyl-2-oxobutanoate hydroxymethyltransferase (C3MEL6; by sequence model)
- Sinorhizobium medicae (strain WSM419) (Ensifer medicae): panB, 3-methyl-2-oxobutanoate hydroxymethyltransferase (A6UB62; by sequence model)
- Sodalis glossinidius (strain morsitans): panB, 3-methyl-2-oxobutanoate hydroxymethyltransferase (Q2NVR2; by sequence model)
- Sphingopyxis alaskensis (strain DSM 13593 / LMG 18877 / RB2256) (Sphingomonas alaskensis): panB, 3-methyl-2-oxobutanoate hydroxymethyltransferase (Q1GR07; by sequence model)
- Staphylococcus aureus (strain COL): panB, 3-methyl-2-oxobutanoate hydroxymethyltransferase (Q5HCV3; by sequence model)
- Staphylococcus aureus (strain JH1): panB, 3-methyl-2-oxobutanoate hydroxymethyltransferase (A6U4X9; by sequence model)
- Staphylococcus aureus (strain JH9): panB, 3-methyl-2-oxobutanoate hydroxymethyltransferase (A5IW24; by sequence model)
- Staphylococcus aureus (strain MRSA252): panB, 3-methyl-2-oxobutanoate hydroxymethyltransferase (Q6GDK4; by sequence model)
- Staphylococcus aureus (strain MSSA476): panB, 3-methyl-2-oxobutanoate hydroxymethyltransferase (Q6G677; by sequence model)
- Staphylococcus aureus (strain MW2): panB, 3-methyl-2-oxobutanoate hydroxymethyltransferase (P65657; by sequence model)
- Staphylococcus aureus (strain Mu3 / ATCC 700698): panB, 3-methyl-2-oxobutanoate hydroxymethyltransferase (A7X6X7; by sequence model)
- Staphylococcus aureus (strain Mu50 / ATCC 700699): panB, 3-methyl-2-oxobutanoate hydroxymethyltransferase (Q931E6; by sequence model)
- Staphylococcus aureus (strain N315): panB, 3-methyl-2-oxobutanoate hydroxymethyltransferase (P65656; by sequence model)
- Staphylococcus aureus (strain NCTC 8325 / PS 47): panB, 3-methyl-2-oxobutanoate hydroxymethyltransferase (Q2FV21; by sequence model)
- Staphylococcus aureus (strain Newman): panB, 3-methyl-2-oxobutanoate hydroxymethyltransferase (A6QK86; by sequence model)
- Staphylococcus aureus (strain USA300 / TCH1516): panB, 3-methyl-2-oxobutanoate hydroxymethyltransferase (A8Z3J9; by sequence model)
- Staphylococcus aureus (strain USA300): panB, 3-methyl-2-oxobutanoate hydroxymethyltransferase (Q2FDR0; by sequence model)
- Staphylococcus aureus (strain bovine RF122 / ET3-1): panB, 3-methyl-2-oxobutanoate hydroxymethyltransferase (Q2YWF9; by sequence model)
- Staphylococcus carnosus (strain TM300): panB, 3-methyl-2-oxobutanoate hydroxymethyltransferase (B9DKF4; by sequence model)
- Staphylococcus epidermidis (strain ATCC 12228 / FDA PCI 1200): panB, 3-methyl-2-oxobutanoate hydroxymethyltransferase (Q8CR20; by sequence model)
- Staphylococcus epidermidis (strain ATCC 35984 / DSM 28319 / BCRC 17069 / CCUG 31568 / BM 3577 / RP62A): panB, 3-methyl-2-oxobutanoate hydroxymethyltransferase (Q5HL35; by sequence model)
- Staphylococcus haemolyticus (strain JCSC1435): panB, 3-methyl-2-oxobutanoate hydroxymethyltransferase (Q4LA35; by sequence model)
- Staphylococcus saprophyticus subsp. saprophyticus (strain ATCC 15305 / DSM 20229 / NCIMB 8711 / NCTC 7292 / S-41): panB, 3-methyl-2-oxobutanoate hydroxymethyltransferase (Q4A0U0; by sequence model)
- Staphylothermus marinus (strain ATCC 43588 / DSM 3639 / JCM 9404 / F1): panB, 3-methyl-2-oxobutanoate hydroxymethyltransferase (A3DPB2; by sequence model)
- Stenotrophomonas maltophilia (strain K279a): panB, 3-methyl-2-oxobutanoate hydroxymethyltransferase (B2FL67; by sequence model)
- Stenotrophomonas maltophilia (strain R551-3): panB, 3-methyl-2-oxobutanoate hydroxymethyltransferase (B4SRY3; by sequence model)
- Streptomyces avermitilis (strain ATCC 31267 / DSM 46492 / JCM 5070 / NBRC 14893 / NCIMB 12804 / NRRL 8165 / MA-4680): panB, 3-methyl-2-oxobutanoate hydroxymethyltransferase (Q82AW2; by sequence model)
- Streptomyces coelicolor (strain ATCC BAA-471 / A3(2) / M145): panB, 3-methyl-2-oxobutanoate hydroxymethyltransferase (Q9RKS2; by sequence model)
- Stutzerimonas stutzeri (strain A1501) (Pseudomonas stutzeri): panB, 3-methyl-2-oxobutanoate hydroxymethyltransferase (A4VPM6; by sequence model)
- Sulfolobus acidocaldarius (strain ATCC 33909 / DSM 639 / JCM 8929 / NBRC 15157 / NCIMB 11770): panB, 3-methyl-2-oxobutanoate hydroxymethyltransferase (Q4JA70; by sequence model)
- Sulfurimonas denitrificans (strain ATCC 33889 / DSM 1251) (Thiomicrospira denitrificans (strain ATCC 33889 / DSM 1251)): panB, 3-methyl-2-oxobutanoate hydroxymethyltransferase (Q30PX5; by sequence model)
- Sulfurisphaera tokodaii (strain DSM 16993 / JCM 10545 / NBRC 100140 / 7) (Sulfolobus tokodaii): panB, 3-methyl-2-oxobutanoate hydroxymethyltransferase (Q974Y0; by sequence model)
- Synechococcus elongatus (strain ATCC 33912 / PCC 7942 / FACHB-805) (Anacystis nidulans R2): panB, 3-methyl-2-oxobutanoate hydroxymethyltransferase (Q31KK8; by sequence model)
- Synechococcus sp. (strain ATCC 27144 / PCC 6301 / SAUG 1402/1) (Anacystis nidulans): panB, 3-methyl-2-oxobutanoate hydroxymethyltransferase (Q5N1A6; by sequence model)
- Synechococcus sp. (strain CC9311): panB, 3-methyl-2-oxobutanoate hydroxymethyltransferase (Q0IC75; by sequence model)
- Synechococcus sp. (strain CC9605): panB, 3-methyl-2-oxobutanoate hydroxymethyltransferase (Q3ALB9; by sequence model)
- Synechococcus sp. (strain CC9902): panB, 3-methyl-2-oxobutanoate hydroxymethyltransferase (Q3AVB7; by sequence model)
- Synechococcus sp. (strain JA-2-3B'a(2-13)) (Cyanobacteria bacterium Yellowstone B-Prime): panB, 3-methyl-2-oxobutanoate hydroxymethyltransferase (Q2JNI1; by sequence model)
- Synechococcus sp. (strain JA-3-3Ab) (Cyanobacteria bacterium Yellowstone A-Prime): panB, 3-methyl-2-oxobutanoate hydroxymethyltransferase (Q2JRY1; by sequence model)
- Synechococcus sp. (strain RCC307): panB, 3-methyl-2-oxobutanoate hydroxymethyltransferase (A5GRJ3; by sequence model)
- Synechocystis sp. (strain ATCC 27184 / PCC 6803 / Kazusa): panB, 3-methyl-2-oxobutanoate hydroxymethyltransferase (P52997; by sequence model)
- Syntrophobacter fumaroxidans (strain DSM 10017 / MPOB): panB, 3-methyl-2-oxobutanoate hydroxymethyltransferase (A0LLW3; by sequence model)
- Syntrophomonas wolfei subsp. wolfei (strain DSM 2245B / Goettingen): panB, 3-methyl-2-oxobutanoate hydroxymethyltransferase (Q0B0P6; by sequence model)
- Syntrophotalea carbinolica (strain DSM 2380 / NBRC 103641 / GraBd1) (Pelobacter carbinolicus): panB, 3-methyl-2-oxobutanoate hydroxymethyltransferase (Q3A3I6; by sequence model)
- Syntrophus aciditrophicus (strain SB): panB, 3-methyl-2-oxobutanoate hydroxymethyltransferase (Q2LTJ5; by sequence model)
- Thermoanaerobacter pseudethanolicus (strain ATCC 33223 / 39E) (Clostridium thermohydrosulfuricum): panB, 3-methyl-2-oxobutanoate hydroxymethyltransferase (B0KC90; by sequence model)
- Thermoanaerobacter sp. (strain X514): panB, 3-methyl-2-oxobutanoate hydroxymethyltransferase (B0K365; by sequence model)
- Thermobifida fusca (strain YX): panB, 3-methyl-2-oxobutanoate hydroxymethyltransferase (Q47R98; by sequence model)
- Thermosipho africanus (strain TCF52B): panB, 3-methyl-2-oxobutanoate hydroxymethyltransferase (B7IDK8; by sequence model)
- Thermosipho melanesiensis (strain DSM 12029 / CIP 104789 / BI429): panB, 3-methyl-2-oxobutanoate hydroxymethyltransferase (A6LMK5; by sequence model)
- Thermosynechococcus vestitus (strain NIES-2133 / IAM M-273 / BP-1): panB, 3-methyl-2-oxobutanoate hydroxymethyltransferase (Q8DM44; by sequence model)
- Thermotoga maritima (strain ATCC 43589 / DSM 3109 / JCM 10099 / NBRC 100826 / MSB8): panB, 3-methyl-2-oxobutanoate hydroxymethyltransferase (Q9X251; by sequence model)
- Thermotoga neapolitana (strain ATCC 49049 / DSM 4359 / NBRC 107923 / NS-E): panB, 3-methyl-2-oxobutanoate hydroxymethyltransferase (B9K819; by sequence model)
- Thermotoga sp. (strain RQ2): panB, 3-methyl-2-oxobutanoate hydroxymethyltransferase (B1LAU5; by sequence model)
- Thermus thermophilus (strain ATCC 27634 / DSM 579 / HB8): panB, 3-methyl-2-oxobutanoate hydroxymethyltransferase (Q5SL86; by sequence model)
- Thermus thermophilus (strain ATCC BAA-163 / DSM 7039 / HB27): panB, 3-methyl-2-oxobutanoate hydroxymethyltransferase (Q72LM0; by sequence model)
- Thiobacillus denitrificans (strain ATCC 25259 / T1): panB, 3-methyl-2-oxobutanoate hydroxymethyltransferase (Q3SH83; by sequence model)
- Tolumonas auensis (strain DSM 9187 / NBRC 110442 / TA 4): panB, 3-methyl-2-oxobutanoate hydroxymethyltransferase (C4L929; by sequence model)
- Trichlorobacter lovleyi (strain ATCC BAA-1151 / DSM 17278 / SZ) (Geobacter lovleyi): panB, 3-methyl-2-oxobutanoate hydroxymethyltransferase (B3E5K9; by sequence model)
- Trichodesmium erythraeum (strain IMS101): panB, 3-methyl-2-oxobutanoate hydroxymethyltransferase (Q10WG3; by sequence model)
- Trichormus variabilis (strain ATCC 29413 / PCC 7937) (Anabaena variabilis): panB, 3-methyl-2-oxobutanoate hydroxymethyltransferase (Q3M672; by sequence model)
- Tropheryma whipplei (strain TW08/27) (Whipple's bacillus): panB, 3-methyl-2-oxobutanoate hydroxymethyltransferase (Q83HM1; by sequence model)
- Tropheryma whipplei (strain Twist) (Whipple's bacillus): panB, 3-methyl-2-oxobutanoate hydroxymethyltransferase (Q83GK7; by sequence model)
- Verminephrobacter eiseniae (strain EF01-2): panB, 3-methyl-2-oxobutanoate hydroxymethyltransferase (A1WDW4; by sequence model)
- Vesicomyosocius okutanii subsp. Calyptogena okutanii (strain HA): panB, 3-methyl-2-oxobutanoate hydroxymethyltransferase (A5CX20; by sequence model)
- Vibrio atlanticus (strain LGP32) (Vibrio splendidus (strain Mel32)): panB, 3-methyl-2-oxobutanoate hydroxymethyltransferase (B7VK03; by sequence model)
- Vibrio campbellii (strain ATCC BAA-1116): panB, 3-methyl-2-oxobutanoate hydroxymethyltransferase (A7MYX2; by sequence model)
- Vibrio cholerae serotype O1 (strain ATCC 39315 / El Tor Inaba N16961): panB, 3-methyl-2-oxobutanoate hydroxymethyltransferase (Q9KUD0; by sequence model)
- Vibrio cholerae serotype O1 (strain ATCC 39541 / Classical Ogawa 395 / O395): panB, 3-methyl-2-oxobutanoate hydroxymethyltransferase (A5F975; by sequence model)
- Vibrio cholerae serotype O1 (strain M66-2): panB, 3-methyl-2-oxobutanoate hydroxymethyltransferase (C3LS82; by sequence model)
- Vibrio parahaemolyticus serotype O3:K6 (strain RIMD 2210633): panB, 3-methyl-2-oxobutanoate hydroxymethyltransferase (Q87LV2; by sequence model)
- Vibrio vulnificus (strain CMCP6): panB, 3-methyl-2-oxobutanoate hydroxymethyltransferase (Q8DC11; by sequence model)
- Vibrio vulnificus (strain YJ016): panB, 3-methyl-2-oxobutanoate hydroxymethyltransferase (Q7MHV4; by sequence model)
- Wigglesworthia glossinidia brevipalpis: panB, 3-methyl-2-oxobutanoate hydroxymethyltransferase (Q8D2A5; by sequence model)
- Wolinella succinogenes (strain ATCC 29543 / DSM 1740 / CCUG 13145 / JCM 31913 / LMG 7466 / NCTC 11488 / FDC 602W) (Vibrio succinogenes): panB, 3-methyl-2-oxobutanoate hydroxymethyltransferase (Q7M878; by sequence model)
- Xanthobacter versatilis: panB, 3-methyl-2-oxobutanoate hydroxymethyltransferase (A7IF97; by sequence model)
- Xanthomonas campestris pv. campestris (strain 8004): panB, 3-methyl-2-oxobutanoate hydroxymethyltransferase (Q4UTV5; by sequence model)
- Xanthomonas campestris pv. campestris (strain ATCC 33913 / DSM 3586 / NCPPB 528 / LMG 568 / P 25): panB, 3-methyl-2-oxobutanoate hydroxymethyltransferase (Q8P9T0; by sequence model)
- Xanthomonas campestris pv. campestris (strain B100): panB, 3-methyl-2-oxobutanoate hydroxymethyltransferase (B0RTU1; by sequence model)
- Xanthomonas citri pv. citri (strain 306): panB, 3-methyl-2-oxobutanoate hydroxymethyltransferase (Q8PLL1; by sequence model)
- Xanthomonas euvesicatoria pv. vesicatoria (strain 85-10) (Xanthomonas campestris pv. vesicatoria): panB, 3-methyl-2-oxobutanoate hydroxymethyltransferase (Q3BUL6; by sequence model)
- Xanthomonas oryzae pv. oryzae (strain KACC10331 / KXO85): panB, 3-methyl-2-oxobutanoate hydroxymethyltransferase (Q5H0A3; by sequence model)
- Xanthomonas oryzae pv. oryzae (strain MAFF 311018): panB, 3-methyl-2-oxobutanoate hydroxymethyltransferase (Q2P377; by sequence model)
- Xanthomonas oryzae pv. oryzae (strain PXO99A): panB, 3-methyl-2-oxobutanoate hydroxymethyltransferase (B2SJL8; by sequence model)
- Xylella fastidiosa (strain 9a5c): panB, 3-methyl-2-oxobutanoate hydroxymethyltransferase (Q9PGR9; by sequence model)
- Xylella fastidiosa (strain M12): panB, 3-methyl-2-oxobutanoate hydroxymethyltransferase (B0U1Q2; by sequence model)
- Xylella fastidiosa (strain M23): panB, 3-methyl-2-oxobutanoate hydroxymethyltransferase (B2I720; by sequence model)
- Xylella fastidiosa (strain Temecula1 / ATCC 700964): panB, 3-methyl-2-oxobutanoate hydroxymethyltransferase (Q87EW0; by sequence model)
- Yersinia enterocolitica serotype O:8 / biotype 1B (strain NCTC 13174 / 8081): panB, 3-methyl-2-oxobutanoate hydroxymethyltransferase (A1JJN8; by sequence model)
- Yersinia pestis: panB, 3-methyl-2-oxobutanoate hydroxymethyltransferase (Q8ZBK8; by sequence model)
- Yersinia pestis (strain Pestoides F): panB, 3-methyl-2-oxobutanoate hydroxymethyltransferase (A4TPV5; by sequence model)
- Yersinia pestis bv. Antiqua (strain Angola): panB, 3-methyl-2-oxobutanoate hydroxymethyltransferase (A9R1G2; by sequence model)
- Yersinia pestis bv. Antiqua (strain Antiqua): panB, 3-methyl-2-oxobutanoate hydroxymethyltransferase (Q1C3V8; by sequence model)
- Yersinia pestis bv. Antiqua (strain Nepal516): panB, 3-methyl-2-oxobutanoate hydroxymethyltransferase (Q1CLW0; by sequence model)
- Yersinia pseudotuberculosis serotype I (strain IP32953): panB, 3-methyl-2-oxobutanoate hydroxymethyltransferase (Q66EG3; by sequence model)
- Yersinia pseudotuberculosis serotype IB (strain PB1/+): panB, 3-methyl-2-oxobutanoate hydroxymethyltransferase (B2K534; by sequence model)
- Yersinia pseudotuberculosis serotype O:1b (strain IP 31758): panB, 3-methyl-2-oxobutanoate hydroxymethyltransferase (A7FM22; by sequence model)
- Yersinia pseudotuberculosis serotype O:3 (strain YPIII): panB, 3-methyl-2-oxobutanoate hydroxymethyltransferase (B1JK35; by sequence model)
- Zymomonas mobilis subsp. mobilis (strain ATCC 31821 / ZM4 / CP4): panB2, 3-methyl-2-oxobutanoate hydroxymethyltransferase 2 (Q5NL16; by sequence model); panB1, 3-methyl-2-oxobutanoate hydroxymethyltransferase 1 (Q5NL34; by sequence model)

Literature: PMID:12906829, PMID:8096212, PMID:12837791
